MNXR143062: Pullulan (n=1200 repeat units, alpha-1,4 and alph-1,6 bounds) exchange

Reaction: Pullulan (n=1200 repeat units, alpha-1,4 and alph-1,6 bounds) [side 1] = Pullulan (n=1200 repeat units, alpha-1,4 and alph-1,6 bounds) [side 2]
Mass and charge balanced. Transport between compartments.
Compounds:
- Pullulan (n=1200 repeat units, alpha-1,4 and alph-1,6 bounds) (MNXM148493; biggM:pullulan1200)

The same reaction in each source database:
- BiGG EX_pullulan1200_e (Pullulan (n=1200 repeat units, alpha-1,4 and alph-1,6 bounds) exchange): Pullulan (n=1200 repeat units, alpha-1,4 and alph-1,6 bounds) [model boundary] = Pullulan (n=1200 repeat units, alpha-1,4 and alph-1,6 bounds) [extracellular]
